Caption: Biological characterization of molecular subtypes. (A) Differences in immune cell infiltration between different subtypes. (B–G) The GSVA pathway enrichment analysis between different subtypes.
Paper: Focus on pattern recognition receptors to identify prognosis and immune microenvironment in colon cancer. Pengtao Ren, et al. Front Oncol. 2022;12:1010023. PMC9539811, F3
Pathway figure: Focus on pattern recognition receptors to identify prognosis and immune microenvironment in colon cancer
